Organism: Ureaplasma parvum serovar 3 (strain ATCC 27815 / 27 / NCTC 11736)

Member: Probable tRNA sulfurtransferase, gene thiI (UPA3_0436), UniProt B1AJ58, EC 2.8.1.4
  [ThiI sulfur-carrier protein]-S-sulfanyl-L-cysteine + a uridine in tRNA + 2 reduced [2Fe-2S]-[ferredoxin] + ATP + H(+) = [ThiI sulfur-carrier protein]-L-cysteine + a 4-thiouridine in tRNA + 2 oxidized [2Fe-2S]-[ferredoxin] + AMP + diphosphate [RHEA:24176]
  [ThiS sulfur-carrier protein]-C-terminal Gly-Gly-AMP + S-sulfanyl-L-cysteinyl-[cysteine desulfurase] + AH2 = [ThiS sulfur-carrier protein]-C-terminal-Gly-aminoethanethioate + L-cysteinyl-[cysteine desulfurase] + A + AMP + 2 H(+) [RHEA:43340]
  Location: Cytoplasm
  Function: Catalyzes the ATP-dependent transfer of a sulfur to tRNA to produce 4-thiouridine in position 8 of tRNAs, which functions as a near-UV photosensor. Also catalyzes the transfer of sulfur to the sulfur carrier protein ThiS, forming ThiS-thiocarboxylate. This is a step in the synthesis of thiazole, in the thiamine biosynthesis pathway. The sulfur is donated as persulfide by IscS.
  Evidence for the pathway: by sequence model

Pathway: thiamine diphosphate biosynthesis (cofactor biosynthesis) in Ureaplasma parvum serovar 3 (strain ATCC 27815 / 27 / NCTC 11736).
